PAK5
Type: protein
Organism: Homo sapiens
Identifier: Q9P286
Protein name: Serine/threonine-protein kinase PAK 5

Targets:
PAK5 stabilizes DDX5 by phosphorylation at Thr69. PMID 34936874
PAK5 up-regulates the activity of GATA1 by phosphorylation at Ser161, Ser187. PMID 25726523
PAK5 up-regulates the activity of PACSIN1 by phosphorylation at Ser346. PMID 22371566
PAK5 up-regulates the activity of PAK5 by phosphorylation at His19, His22. PMID 12860998
PAK5 up-regulates the activity of RELA by phosphorylation. PMID 29041983
PAK5 up-regulates the activity of SYNJ1 by phosphorylation. PMID 22371566
PAK5 up-regulates the activity of TCF3 by phosphorylation at Ser39. PMID 26212009
PAK5 down-regulates the activity of AIFM1 by phosphorylation at Thr281. PMID 33867848
PAK5 down-regulates the activity of BAD by phosphorylation at Ser75. PMID 12897128
PAK5 destabilizes DNPEP by phosphorylation at Ser119. PMID 31219614